MNXR107277: geranyl-diphosphate diphosphate-lyase (cyclizing, terpinolene-forming)

Reaction: (2E)-geranyl diphosphate = diphosphate + terpinolene
Mass and charge balanced.
Compounds:
- (2E)-geranyl diphosphate (MNXM100; chebi:58057), C10H17O7P2, charge -3, SMILES CC(C)=CCC/C(C)=C/COP(=O)([O-])OP(=O)([O-])[O-]
- diphosphate (MNXM11; chebi:33019), HO7P2, charge -3, SMILES [H]OP(=O)([O-])OP(=O)([O-])[O-]
- terpinolene (MNXM4839; chebi:9457), C10H16, charge 0, SMILES CC1=CCC(=C(C)C)CC1
EC numbers: 4.2.3.113 (terpinolene synthase)

The same reaction in each source database:
- KEGG R02010 (geranyl-diphosphate diphosphate-lyase (cyclizing, terpinolene-forming)): Geranyl diphosphate <=> Terpinolene + Diphosphate
- MetaCyc RXN-5108: geranyl diphosphate => terpinolene + diphosphate
- Rhea 25500: (2E)-geranyl diphosphate = terpinolene + diphosphate
- ModelSEED rxn01472 (geranyl-diphosphate diphosphate-lyase (cyclizing, terpinolene-forming); R02010; terpinolene synthase): Geranyldiphosphate = PPi + H+ + Terpinolene
